beta-lactamase class D OXA-1
KEGG ortholog K18790
Symbol: blaOXA-1
EC: 3.5.2.6

[Pathways]
- beta-Lactam resistance (map01501)

[Functional classification]
- KEGG Orthology (KO) > Brite Hierarchies > Protein families: signaling and cellular processes > Antimicrobial resistance genes
- Enzymes > 3. Hydrolases > 3.5  Acting on carbon-nitrogen bonds, other than peptide bonds > 3.5.2  In cyclic amides > 3.5.2.6  beta-lactamase
- Antimicrobial resistance genes > Gene variants > beta-Lactamase genes > Class D [MT]
- Antimicrobial resistance: KEGG signatures [br01600.html] > Signature KOs for antimicrobial resistance

[Cross-references]
- COG: COG2602
- GO: 0008800 0008658

[References]
- Ouellette M et al. Precise insertion of antibiotic resistance determinants into Tn21-like transposons: nucleotide sequence of the OXA-1 beta-lactamase gene. Proc Natl Acad Sci U S A 84:7378-82 (1987) PMID:2823258
